Data on one enzyme class from the literature (BRENDA)
Reaction: 3-(methylsulfanyl)propanoyl-CoA + acceptor = 3-(methylsulfanyl)acryloyl-CoA + reduced acceptor

Reisch, C.R.; Stoudemayer, M.J.; Varaljay, V.A.; Amster, I.J.; Moran, M.A.; Whitman, W.B. Novel pathway for assimilation of dimethylsulphoniopropionate widespread in marine bacteria (2011), Nature, 473, 208-211.
Organisms: Ruegeria pomeroyi
Natural substrates and products: 3-(methylthio)propionyl-CoA + acceptor -> (2E)-3-(methylthio)prop-2-enoyl-CoA + reduced acceptor (once released from phytoplankton, marine bacteria degrade dimethylsulfoniopropionate by either the cleavage pathway (to form the volatile gas dimethylsulfide) or the demethylation pathway (yielding methanethiol, which is readily assimilated or oxidized). The enzyme DmdC, 3-(methylthio)propionyl-CoA dehydrogenase, catalyzes the first step in the demethylation pathway)
Substrates and products: 3-(methylthio)propionyl-CoA + acceptor -> (2E)-3-(methylthio)prop-2-enoyl-CoA + reduced acceptor
Specific activity: 1.23 µmol/min/mg (chemostat, pH and temperature not specified in the publication)
Function: malfunction (a dmdC2 mutant (SPO3804::Tn5) can not grow on 3-(methylthio)propanoate as the sole source of carbon, indicating that this pathway is essential for growth on 3-(methylthio)propanoate. In contrast, the mutant grows similarly to wild-type with 3-(dimethylsulphonio)propanoate, indicating that the cleavage pathway, initiated by DddQ or DddP13, remains capable of supporting growth); metabolism (in extracts of chemostat-grown cells the levels of DmdB, DmdC and DmdD activities exceed the minimum level, 57 nmol/min*mg of protein, necessary to support growth. The amount of transcripts for dmdB, dmdC and dmdD increase during growth on 3-(methylthio)propanoate or 3-(dimethylsulphonio)propanoate, as expected if the pathway is required for 3-(methylthio)propanoate metabolism)
Expression: up-regulated (the amount of transcripts for dmdB, dmdC and dmdD increases during growth of wild-type enzyme on methylmercaptopropionate or 3-(dimethylsulphonio)propanoate, as expected if the pathway is required for 3-(methylthio)propanoate metabolism. Following growth with 3-(dimethylsulphonio)propanoate, the levels of DmdC and DmdD activity in the deletion mutant dmdC are greatly reduced)
Subunits: x * 62854, calculated from sequence
Molecular weight: 62854 Da (x * 62854, calculated from sequence)

Wang, T.; Shi, H.; Whitman, W.B. Substrate specificity of the 3-methylmercaptopropionyl coenzyme A dehydrogenase (DmdC1) from Ruegeria pomeroyi DSS-3 (2022), Appl. Environ. Microbiol., 88, e0172921 .
Organisms: Ruegeria pomeroyi
Natural substrates and products: 3-(methylsulfanyl)propanoyl-CoA + acceptor -> 3-(methylsulfanyl)acryloyl-CoA + reduced acceptor
Substrates and products: 3-(methylsulfanyl)propanoyl-CoA + acceptor -> 3-(methylsulfanyl)acryloyl-CoA + reduced acceptor (best substrate); butyryl-CoA + acceptor -> ?; caproyl-CoA + acceptor -> ?; caprylyl-CoA + acceptor -> ?; heptanoyl-CoA + acceptor -> ?; isobutyryl-CoA + acceptor -> ?; valeryl-CoA + acceptor -> ?
Inhibitors (-): the enzyme is not affected by physiological concentrations of potential effectors, such as DMSP, MMPA, ATP, and ADP
KM: 0.007 mM for valeryl-CoA (pH and temperature not specified in the publication); 0.01 mM for caprylyl-CoA (pH and temperature not specified in the publication); 0.011 mM for caproyl-CoA (pH and temperature not specified in the publication); 0.014 mM for heptanoyl-CoA (pH and temperature not specified in the publication); 0.019 mM for butyryl-CoA (pH and temperature not specified in the publication); 0.036 mM for 3-(methylsulfanyl)propanoyl-CoA (pH and temperature not specified in the publication); 0.149 mM for isobutyryl-CoA (pH and temperature not specified in the publication)

Bullock, H.; Luo, H.; Whitman, W. Evolution of dimethylsulfoniopropionate metabolism in marine phytoplankton and bacteria (2017), Front. Microbiol., 8, 637 .
Organisms: Ruegeria pomeroyi
Natural substrates and products: 3-(methylsulfanyl)propanoyl-CoA + FAD -> 3-(methylsulfanyl)acryloyl-CoA + FADH2
Cofactors: FAD

Shao, X.; Cao, H.; Zhao, F.; Peng, M.; Wang, P.; Li, C.; Shi, W.; Wei, T.; Yuan, Z.; Zhang, X.; Chen, X.; Todd, J.; Zhang, Y. Mechanistic insight into 3-methylmercaptopropionate metabolism and kinetical regulation of demethylation pathway in marine dimethylsulfoniopropionate-catabolizing bacteria (2019), Mol. Microbiol., 111, 1057-1073 .
Organisms: Roseovarius nubinhibens
Natural substrates and products: 3-(methylsulfanyl)propanoyl-CoA + FAD -> 3-(methylsulfanyl)acryloyl-CoA + FADH2
Substrates and products: 3-(methylsulfanyl)propanoyl-CoA + FAD -> 3-(methylsulfanyl)acryloyl-CoA + FADH2
Cofactors: FAD
Expression: the enzyme is up-regulated by dimethylsulfoniopropionate (up-regulated)
Variants: E435A the mutation completely abolishes the activity of the enzyme; F195A the mutation almost completely abolishes the activity of the enzyme to 0.4% of wild type activity; F287A the mutant with 76.3% of wild type activity shows significantly increased Km to 3-(methylsulfanyl)propanoyl-CoA; H280A the mutation severely reduces the activity of the enzyme to 18.2%, but does not affect its Km value to 3-(methylsulfanyl)propanoyl-CoA; K223A the mutation severely reduces the activity of the enzyme to 9.4%, but does not affect its Km value to 3-(methylsulfanyl)propanoyl-CoA; K281A the mutation severely reduces the activity of the enzyme to 54.5%, but does not affect its Km value to 3-(methylsulfanyl)propanoyl-CoA; M161A the mutation significantly decreases the activity of the enzyme to 37.5% and does not affect its Km value to FAD or 3-(methylsulfanyl)propanoyl-CoA; R284A the mutant with 97.2% of wild type activity shows significantly increased Km to 3-(methylsulfanyl)propanoyl-CoA; R448A the mutant with 44.9% of wild type activity shows significantly increased Km for 3-(methylsulfanyl)propanoyl-CoA; S197A the mutation significantly decreases the activity of the enzyme to 3.6% and increases its Km value to FAD; T170A the mutation significantly decreases the activity of the enzyme to 37.5% and increases its Km value to FAD; Y434A the mutation significantly decreases the activity of the enzyme to 51.2% and increases its Km value to FAD but does not affect its Km value to 3-(methylsulfanyl)propanoyl-CoA
Subunits: homodimer 2 * 64210, calculated from amino acid sequence
Temperature optimum: 40
Crystal structure: sitting drop vapor diffusion method, using 0.2 M sodium nitrate, 0.1 M Bis-Tris propane (pH 8.5) and 20% (w/v) PEG 3350
KM (mM): 0.0063 FAD wild type enzyme, at pH 9.0 and 40°C; 0.0092 FAD mutant enzyme M161A, at pH 9.0 and 40°C; 0.0299 FAD mutant enzyme Y434A, at pH 9.0 and 40°C; 0.0648 FAD mutant enzyme S197A, at pH 9.0 and 40°C; 0.1125 FAD mutant enzyme T170A, at pH 9.0 and 40°C; 1.4 3-(methylsulfanyl)propanoyl-CoA wild type enzyme, at pH 9.0 and 40°C; 1.6 3-(methylsulfanyl)propanoyl-CoA mutant enzyme Y434A, at pH 9.0 and 40°C; 2 3-(methylsulfanyl)propanoyl-CoA mutant enzyme H280A, at pH 9.0 and 40°C; 2 3-(methylsulfanyl)propanoyl-CoA mutant enzyme K223A, at pH 9.0 and 40°C; 6.3 3-(methylsulfanyl)propanoyl-CoA mutant enzyme M161A, at pH 9.0 and 40°C; 8 3-(methylsulfanyl)propanoyl-CoA mutant enzyme K281A, at pH 9.0 and 40°C; 12.4 3-(methylsulfanyl)propanoyl-CoA mutant enzyme R284A, at pH 9.0 and 40°C; 14.3 3-(methylsulfanyl)propanoyl-CoA mutant enzyme F287A, at pH 9.0 and 40°C; 100 3-(methylsulfanyl)propanoyl-CoA Km above 100 mM, mutant enzyme R448A, at pH 9.0 and 40°C
Temperature Range [°C]: 30 50 more than 70% activity between 30 and 50°C
pH Optimum: 9
pH Range: 5 9.5 more than 60% activity between pH 5.0 and 9.5

Reisch, C.R.;Stoudemayer, M.J.; Varaljay, V.A.; Amster, I.J.; Moran, M.A.; Whitman, W.B. Novel pathway for assimilation of dimethylsulphoniopropionate widespread in marine bacteria (2011), Nature, 473, 208-211 .
Organisms: Ruegeria lacuscaerulensis, Ruegeria pomeroyi
Natural substrates and products: 3-(methylsulfanyl)propanoyl-CoA + FAD -> 3-(methylsulfanyl)acryloyl-CoA + FADH2 [Ruegeria pomeroyi, Ruegeria lacuscaerulensis]
Specific activity: 0.039 µmol/min/mg (at pH 6.0, temperature not specified in the publication) [Ruegeria lacuscaerulensis]; 1.226 µmol/min/mg (at pH 6.0, temperature not specified in the publication) [Ruegeria pomeroyi]
Cloning: expressed in Escherichia coli [Ruegeria pomeroyi, Ruegeria lacuscaerulensis]

Enzyme: EC 1.3.99.41: 3-(methylsulfanyl)propanoyl-CoA 2-dehydrogenase.
Class: Oxidoreductases > Acting on the CH-CH group of donors > With unknown physiological acceptors
Synonyms: 3-methylmercaptopropionyl coenzyme A dehydrogenase, 3-methylmercaptopropionyl-CoA dehydrogenase, dmdC, DmdC1, MMPA-CoA dehydrogeanase, MMPA-CoA dehydrogenase, SAR11_0249, SL157_0694, SPO3804
MetaCyc pathways: methylthiopropanoate degradation I (cleavage)
Reisch 2011a, Protein: dmdC (Q5LLW7)
Reisch 2011a, Names used: 3-methylmercaptopropionyl-CoA dehydrogenase; dmdC; SPO3804 (locus name)
Wang 2022, Names used: 3-methylmercaptopropionyl coenzyme A dehydrogenase; DmdC1
Bullock 2017, Names used: dmdC; MMPA-CoA dehydrogenase
Shao 2019, Protein: dmdC (A3SI50)
Shao 2019, Names used: dmdC; MMPA-CoA dehydrogenase
Reisch 2011b, Names used: dmdC [Ruegeria pomeroyi, Ruegeria lacuscaerulensis]; MMPA-CoA dehydrogeanase [Ruegeria pomeroyi, Ruegeria lacuscaerulensis]; SAR11_0249 [Ruegeria pomeroyi]; SL157_0694 [Ruegeria lacuscaerulensis]; SPO3804 [Ruegeria pomeroyi]